# Progressive external ophthalmoplegia
KEGG disease H01118
Also called: Autosomal dominant progressive external ophthalmoplegia
Category: Nervous system disease

Progressive external ophthalmoplegia (PEO) is a progressive weakness of the external muscles of the eye resulting in blepharoptosis and ophthalmoparesis. Often other muscles are involved resulting in dysphagia and a variable neck and limb muscle weakness. Most sporadic PEO cases have an acquired genetic disease with a heteroplasmic large deletion of mitochondrial DNA (mtDNA) in muscle. In familial PEO, several modes of inheritance occur. Patients may have a nuclear gene defect that predisposes to the accumulation of mtDNA deletions. Recently, mutations in such nuclear genes have been discovered. Some mutations are dominant (PEOA) and others recessive.

Genes:
  (PEOA1) POLG (DNA polymerase gamma, catalytic subunit)
  (PEOA2) SLC25A4 (solute carrier family 25 member 4)
  (PEOA3) TWNK (twinkle mtDNA helicase)
  (PEOA4) POLG2 (DNA polymerase gamma 2, accessory subunit)
  (PEOA5) RRM2B (ribonucleotide reductase regulatory TP53 inducible subunit M2B)
  (PEOA6) DNA2 (DNA replication helicase/nuclease 2)

Pathways:
  Base excision repair (hsa03410)

Networks:
  Base excision repair (nt06504)
  DNA replication (nt06509)

Parent group:
  Mitochondrial disease

Subgroups:
  Autosomal recessive progressive external ophthalmoplegia

Classification:
  Human diseases in ICD-11 classification > 09 Diseases of the visual system > Strabismus or ocular motility disorders > 9C82  Disorders of extraocular muscles
  Pathway-based classification of diseases > Replication, repair and transcription > nt06509  DNA replication
  Pathway-based classification of diseases > Replication, repair and transcription > nt06504  Base excision repair

Cross-references:
  ICD-11: 9C82.0
  MeSH: D017246
  OMIM: 157640 609283 609286 610131 613077 615156

References:
  Van Goethem G et al. Progressive external ophthalmoplegia characterized by multiple deletions of mitochondrial DNA: unraveling the pathogenesis of human mitochondrial DNA instability and the initiation of a genetic classification. Neuromolecular Med 3:129-46 (2003) PMID:12835509 [description, gene]
  Copeland WC. Defects in mitochondrial DNA replication and human disease. Crit Rev Biochem Mol Biol 47:64-74 (2012) PMID:22176657 [description, gene]
  Filosto M et al. Clinical and genetic heterogeneity in progressive external ophthalmoplegia due to mutations in polymerase gamma. Arch Neurol 60:1279-84 (2003) PMID:12975295 [PEOA1]
  Kaukonen J et al. Role of adenine nucleotide translocator 1 in mtDNA maintenance. Science 289:782-5 (2000) PMID:10926541 [PEOA2]
  Spelbrink JN et al. Human mitochondrial DNA deletions associated with mutations in the gene encoding Twinkle, a phage T7 gene 4-like protein localized in mitochondria. Nat Genet 28:223-31 (2001) PMID:11431692 [PEOA3]
  Longley MJ et al. Mutant POLG2 disrupts DNA polymerase gamma subunits and causes progressive external ophthalmoplegia. Am J Hum Genet 78:1026-34 (2006) PMID:16685652 [PEOA4]
  Tyynismaa H et al. A heterozygous truncating mutation in RRM2B causes autosomal-dominant progressive external ophthalmoplegia with multiple mtDNA deletions. Am J Hum Genet 85:290-5 (2009) PMID:19664747 [PEOA5]
  Ronchi D et al. Mutations in DNA2 link progressive myopathy to mitochondrial DNA instability. Am J Hum Genet 92:293-300 (2013) PMID:23352259 [PEOA6]
